MIBiG BGC0003006: Rasfonin

Organism: Cephalotrichum gorgonifer NG_p51 (NCBI taxon 2041049)
Biosynthetic class: PKS, Type I (ketide length 10; cyclases rsf9, rsf1)
Locus: ONZQ02000003.1, positions 1534342-1567618. Evidence linking the locus to the compound: Knock-out studies [doi:10.1186/s40694-023-00158-x]
Annotation: completeness unknown, quality high, entry pending.

Compounds
- Rasfonin: C25H38O6, 434.2668 Da; class Cyclic polyketide; SMILES C/C=C(\C)/C[C@H](C)C[C@H](C)[C@@H]1[C@@H](C=CC(=O)O1)OC(=O)/C=C/C(=C/[C@H](CCO)CO)/C; bioactivity: antiproliferative at 10.0 micromolar; structure evidence: NMR [doi:10.1186/s40694-023-00158-x]; database ids npatlas:NPA009410

Genes, in cluster order
- rsf1 (DNG_02774, SPN99922.1; 2644 aa, - strand): Polyketide synthase. predicted role: biosynthetic; domain order PKS_KS(Iterative-KS) - PKS_AT - PKS_DH - cMT - PKS_ER - PKS_KR - PKS_PP
- rsf2 (DNG_02775, SPN99923.1; 463 aa, + strand): cytochrome P450. predicted role: biosynthetic, additional; domains p450
- rsf3 (DNG_02776, SPN99924.1; 425 aa, - strand): O-acyltransferase
- rsf4 (DNG_02777, SPN99925.1; 548 aa, - strand): major facilitator superfamily 1 transporter. predicted role: transport
- rsf5 (DNG_02778, SPN99926.1; 227 aa, + strand): trans thioesterase
- rsf6 (DNG_02779, SPN99927.1; 501 aa, - strand): cytochrome P450. predicted role: biosynthetic, additional; domains p450
- rsf7 (DNG_02780, SPN99928.1; 173 aa, - strand): hypothetical protein
- rsf8 (DNG_02781, SPN99929.1; 482 aa, - strand): cytochrome P450. predicted role: biosynthetic, additional; domains p450
- rsf9 (DNG_02782, SPN99930.1; 2583 aa, + strand): Polyketide synthase. predicted role: biosynthetic; domain order PKS_KS(Iterative-KS) - PKS_AT - PKS_DH - cMT - PKS_ER - PKS_KR - PKS_PP

References: doi:10.1186/s40694-023-00158-x, doi:10.1038/cddis.2014.213